Automatic matches of the figure's words to Homo sapiens gene names (unchecked): KRAS, PIK3R4, RALGDS, ARAF, ARHGEF6, AKT3, RALA, MAP2K1, RAC1, CHUK, BAD, CASP9, RALBP1, PLD1, BCL2L1, NFKB1, MAPK1, CS, MAPK8

Caption: Pancreatic cancer initiation pathway for simulation setting (III). 15 Top panel: the regulatory pathway, genes circled contributed to pancreatic cancer risk; Bottom four panels: the pancreatic cancer risk model based on the three subset of genes. Here, “Active” (“Not Active”) means the expression level of the splitting gene is greater (less) than 0.
Paper: Network Based Prediction Model for Genomics Data Analysis. Ying Huang, et al. Stat Biosci. ;4(1):10.1007/s12561-012-9056-7. PMC3859188, F4
Pathway figure: Pancreatic cancer initiation pathway for simulation setting (III)
